The Hepatitis C Virus P7 Viroporin Cation-selective Channel (HCV-P7) Family (TC 1.A.53)

Transporter Classification Database family. Class 1: Channels/Pores; subclass 1.A: α-Type Channels. 11 transport systems.

1.A.53.1.1  Hepatitis C Virus, HCV-P7, of 63 aas and 2 TMSs (Clarke et al., 2006). It's mechanism and function have been investigated in considerable detail (Gan et al. 2014). Histidine-17, which faces the lumen of the pore when protonated, allows Cl- entry, but deprotonation also allows Ca2+ entry. Imposition of voltage creates a Cl- current (Wang et al. 2014). The structure and dual pore/ion channel activity of p7 of different HCV genotypes have been reviewed (Madan and Bartenschlager 2015). It may transport protons (Scott and Griffin 2015); it's structure has been determined by NMR (Montserret et al. 2010) and by electron microscopy (Luik et al. 2009). The p7 N-terminal helical region is critical for E2/p7 processing, protein-protein interactions, ion channel activity, and infectious HCV production (Scull et al. 2015). HCV p7 is released from the viral polyprotein through cleavage at E2-p7 and p7-NS2 junctions by signal peptidase, but also exists as an E2p7 precursor. The retarded E2p7 precursor cleavage is essential to regulate the intracellular and secreted levels of E2 through p7-mediated modulation of the cell secretory pathway (Denolly et al. 2017). Chen et al. 2018 provided evidence that the oligomeric channel is a cation-selective hexamer. The his-9 in the hexameric model forms a first gate, acting as a selectivity filter for cations. while valines form a second gate, serving as a hydrophobic filter for dehydrated cations. The binding pocket for the channel blockers, amantadine and rimantadine, is composed of residues 20-26 in H2 helix and 52-60 in H3 helix (Ying et al. 2018). Two of the best inhibitors were ARD87 and ARD112 (Wei et al. 2021).
Example: P7 of hepatitis C virus (63 aas; 2 TMSs; CAH23613) [Virus]
Substrates: chloride, calcium(2+), cation, 17beta-hydroxy-5alpha-androstan-3-one
Protein: Q5QRI8 - P7 aka Polyprotein - Hepatitis C virus subtype 1b - 2 TMS - Secreted
PMIDs: 17177298

1.A.53.1.2  p7 protein from the hepatitis C virus subtype 3a polyprotein. Molecular interactions between NS2 and p7 and E2 have been observed, and the NS2 transmembrane region is required for both E2 interaction and subcellular localization. Specific mutations in core, envelope proteins, p7 and NS5A abolish viral assembly (Popescu et al. 2011).
Example: p7 of hepatitis C virus subtype 3a [Viruses]
Substrates: cation
Protein: B6DNW4 - Polyprotein - Hepatitis C virus subtype 3a - 1 TMS

1.A.53.1.3  Polyprotein containing p7 of hepacivirus AK. Ion channel activity has been demonstrated in lipid bilayers (Walter et al. 2016).
Example: Polyprotein of hepacivirus AK [Viruses]
Substrates: ion
Protein: I1ZAT0 - Genome polyprotein - Hepacivirus AK-2012 - 13 TMS

1.A.53.1.4  Classical Swine Fever Virus (CSFVA) p7 viroporin (70 aas; 2 TMSs) which probably transports Ca2+ and other inorganic cations (Scott and Griffin 2015). The p7 protein induces IL-1β secretion which is inhibited by the ion channel blocker amantadine. The p7 protein is a short-lived protein degraded by the proteasome (Lin et al. 2014). CSFV-p7 forms pores wide enough to allow ANTS (MW, 427 Da) release. Two pore structures with slightly different sizes and opposite ion selectivities were detected (Largo et al. 2016). The relative abundances of these pore types depend on membrane composition suggesting that the physicochemical properties of the lipid bilayers present in the cell endomembrane system modulate viroporin activity. Permeabilization of ER membranes by CSFV p7 depends on two sequence determinants: the C-terminal transmembrane helix (involved in pore formation), and the preceding polar loop that regulates its insertion and activity. The pore-forming domain of p7 may assemble into finite pores with approximate diameters of 1 and 5nm. Formation of the larger pores can hamper virus production without affecting ER localization or homo-oligomerization (Largo et al. 2018). p7 specifically interacts with host protein CAMLG, an integral ER transmembrane protein involved in intracellular calcium release regulation and signal response generation. Mutants of p7 have decreased virulence in swine (Gladue et al. 2018).
Example: CSFVA P7 viroporin of Classical Swine Fever Virus (Q9YS30) [Virus]
Substrates: ion
Protein: Q9YS30 - Polyprotein - Classical swine fever virus - 8 TMS
Pfam: PF11889, PF07652, PF00271, PF05550, PF12387, PF05578, PF00998

1.A.53.1.5  The borine viral diarrhea virus (BVDV) p7 peptide, viral budding process initiator. It probably transports H+ and other cations (Scott and Griffin 2015).
Example: p7 of Bovine viral diarrhea virus (AAB47140) polyprotein: Q96662. [Virus]
Substrates: cation
Protein: Q96662 - Genome polyprotein - Bovine viral diarrhea virus (strain CP7) (BVDV) (Mucosal disease virus) - 8 TMS - Host membrane / Multi-pass membrane protein
Structures: 2AJJ, 2AJM, 2AJN, 2AJO, 2CJQ, 4DVK, 4DVL, 4DVN, 4DW3, 4DW4, 4DW5, 4DW7, 4DWA, 4DWC
PMIDs: 8970985, 10933696, 8648755, 9188613, 11000219, 15367643, 17848558
Pfam: PF11889, PF07652, PF00271, PF05550, PF12387, PF05578, PF00998

1.A.53.1.6  Genome polyprotein [Cleaved into: Core protein p21 (Capsid protein C) (p21); Core protein p19; Envelope glycoprotein E1 (gp32) (gp35); Envelope glycoprotein E2 (NS1) (gp68) (gp70); p7; Protease NS2-3 (p23) (EC 3.4.22.-); Serine protease NS3 (EC 3.4.21.98) (EC 3.6.1.15) (EC 3.6.4.13) (Hepacivirin) (NS3P) (p70); Non-structural protein 4A (NS4A) (p8); Non-structural protein 4B (NS4B) (p27); Non-structural protein 5A (NS5A) (p56); RNA-directed RNA polymerase (EC 2.7.7.48) (NS5B) (p68)]. The core protein (C) corresponds to residues 1 - 233 in the polyprotein (GenBank acc. # AFS60319.1) (Devi et al. 2022). Proteolytic intermediates of C with an intact transmembrane ER-anchor assemble into pore-like structures in the ER membrane (Devi et al. 2022). ATAD1 inhibits hepatitis C virus infection by removing the viral TA-protein NS5B from mitochondria (Zhou et al. 2023).
Example: POLG_HCVVN of Hepatitis C virus genotype 6d [Virus]
Substrates: cation
Protein: O92530 - Genome polyprotein - Hepatitis C virus genotype 6d (isolate VN235) (HCV) - 15 TMS - Host endoplasmic reticulum membrane / Single-pass type I membrane protein
PMIDs: 9714232, 10718937, 14752815, 17229681
Pfam: PF07652, PF01543, PF01542, PF01539, PF01560, PF01538, PF01006, PF01001, PF01506, PF08300, PF08301, PF12941, PF02907, PF00998

1.A.53.1.7  Genome polyprotein [Cleaved into: Core protein p21 (Capsid protein C) (p21); Core protein p19; Envelope glycoprotein E1 (gp32) (gp35); Envelope glycoprotein E2 (NS1) (gp68) (gp70); p7; Protease NS2-3 (p23) (EC 3.4.22.-); Serine protease NS3 (EC 3.4.21.98) (EC 3.6.1.15) (EC 3.6.4.13) (Hepacivirin) (NS3P) (p70); Non-structural protein 4A (NS4A) (p8); Non-structural protein 4B (NS4B) (p27); Non-structural protein 5A (NS5A) (p56); RNA-directed RNA polymerase (EC 2.7.7.48) (NS5B) (p68)]
Example: POLG_HCVEU of Hepatitis C virus genotype 6a [Virus]
Substrates: cation
Protein: O39927 - Genome polyprotein - Hepatitis C virus genotype 6a (isolate EUHK2) (HCV) - 12 TMS - Host endoplasmic reticulum membrane / Single-pass type I membrane protein
PMIDs: 9177282, 10718937, 14752815, 17229681
Pfam: PF07652, PF01543, PF01542, PF01539, PF01560, PF01538, PF01006, PF01001, PF01506, PF08300, PF08301, PF12941, PF02907, PF00998

1.A.53.1.8  Hepatitis C virus p7 protein. The NMR structure is available. The channel is cation-selective and is inhibited by hexamethylene amiloride but not by amantadine. The protein has an N-terminal α-helix that precedes TMS1, and TMSs 1 and 2 are connected by a long cytosolic loop bearing a dibasic motif (Montserret et al. 2010). p7 forms an ion channel and is indispensable for HCV particle production. Although the main target of HCV p7 is the endoplasmic reticulum, it also targets mitochondria., causes mitochondrial depolarization and ATP depletion, and causes mitochondrial dysfunction to support HCV particle production (You et al. 2017).
Example: p7 of Hepatitis C virus strain HCV-J (genotype 1b) [Virus]
Substrates: cation
Protein: Q8UWY2 - P7/NS2 protein - Hepatitis C virus subtype 1b - 2 TMS

1.A.53.1.9  Viroporin of 63 aas and 2 TMSs.
Example: Viroporin of Bovine viral diarrhea virus (BVDV) (Mucosal disease virus)
Substrates: cation
Protein: O90162 - Polyprotein - Bovine viral diarrhea virus (BVDV) - 2 TMS

1.A.53.1.10  Channel forming Hepatitis C virus NS4a peptide (54 aas) (viroportin NS4a). The NS4a peptide has been shown to form pores (Madan et al. 2007). This protein is a peptide fragment of the large glycoproteins of the Hepatitis C Virus.
Example: Hepatitis C virus NS4a peptide (D2K2A7) [Virus]
Protein: D2K2A7 - Non-structural protein 4A - Hepatitis C virus - 1 TMS
Pfam: PF01006

1.A.53.1.11  Hepatitis GB virus B (GBV-B) polyprotein of 2864 aas, containing the p13 viroporin. It is found between residues 614 and 733 in the polyprotein and has 4 predicted TMSs. It is homologous to but larger than the p7 protein of hepatitis C virus (Ghibaudo et al. 2004).
Example: Polyprotein B of GBV-B virus
Protein: Q69422 - Genome polyprotein - Hepatitis GB virus B (GBV-B) (GB virus B) - 13 TMS - Host endoplasmic reticulum membrane / Single-pass type I membrane protein
Structures: 2LZP, 2LZQ, 2MKB